JWS Online model achcar3


Abstract
Previous models of glycolysis in the sleeping sickness parasite Trypanosoma brucei assumed that the core part of glycolysis in this unicellular parasite is tightly compartimentalized within an organelle, the glycosome, which had previously been shown to contain most of the glycolytic enzymes. The glycosomes were assumed to be largely impermeable, and exchange of metabolites between the cytosol and the glycosome was assumed to be regulated by specific transporters in the glycosomal membrane. This tight compartmentalization was considered to be essential for parasite viability. Recently, size-specific metabolite pores were discovered in the membrane of glycosomes. These channels are proposed to allow smaller metabolites to diffuse across the membrane but not larger ones. In light of this new finding, we re-analyzed the model taking into account uncertainty about the topology of the metabolic system in T. brucei, as well as uncertainty about the values of all parameters of individual enzymatic reactions. Our analysis shows that these newly-discovered nonspecific pores are not necessarily incompatible with our current knowledge of the glycosomal metabolic system, provided that the known cytosolic activities of the glycosomal enzymes play an important role in the regulation of glycolytic fluxes and the concentration of metabolic intermediates of the pathway.

Compartments (id, dimensions, size)
default_compartment 3.0 1.0
Species (id, initial quantity, compartment)
ADPc 1.0
ADPg 1.0
AMPc 0.1
AMPg 0.1
ATPc 4.9
ATPg 4.9
BPGA13g 0.4
DHAPc 4.6
DHAPg 4.6
Fru16BPg 13.0
Fru6Pg 0.2
GA3Pc 0.01
GA3Pg 0.14
Glc6Pg 0.8
Glcc 0.01
Glce 5.0
Glcg 0.01
Gly3Pc 1.5
Gly3Pg 1.5
Glyc 0.000001
Glye 0.000001
Glyg 0.000001
NADHg 0.1
NADg 3.9
PEPc 1.4
PGA2c 0.5
PGA3c 17.0
PGA3g 17.0
Pig 0.0
Pyrc 14.0
Pyre 0.0

Reactions (id, equation, then rate law)
AKc {2.0}ADPc = AMPc + ATPc

(AKcAKck1*ADPc^2-AKcAKck2*AMPc*ATPc)/cytosol
AKg {44.5116}ADPg = {22.2558}AMPg + {22.2558}ATPg

(AKgAKgk1*ADPg^2-AKgAKgk2*AMPg*ATPg)/cytosol
ALDg ALDg {22.2558}Fru16BPg = {22.2558}DHAPg + {22.2558}GA3Pg

(ALDgALDgVmax*Fru16BPg*(1.-(DHAPg*GA3Pg)/(ALDgALDgKeq*Fru16BPg)))/(ALDgALDgKmFru16BP*cytosol*(1.+ADPg/ALDgALDgKiADP+AMPg/ALDgALDgKiAMP+ATPg/ALDgALDgKiATP)*(1.+DHAPg/ALDgALDgKmDHAP+Fru16BPg/(ALDgALDgKmFru16BP*(1.+ADPg/ALDgALDgKiADP+AMPg/ALDgALDgKiAMP+ATPg/ALDgALDgKiATP))+GA3Pg/ALDgALDgKmGA3P+(DHAPg*GA3Pg)/(ALDgALDgKmDHAP*ALDgALDgKmGA3P)+(Fru16BPg*GA3Pg)/(ALDgALDgKiGA3P*ALDgALDgKmFru16BP*(1.+ADPg/ALDgALDgKiADP+AMPg/ALDgALDgKiAMP+ATPg/ALDgALDgKiATP))))
ATPuc ATPc = ADPc

(ATPucATPuck*ATPc)/(cytosol*ADPc)
DHAPtg DHAPc = {22.2558}DHAPg

(DHAPtgDHAPtgk*(DHAPc-DHAPg))/cytosol
ENOc PGA2c = PEPc

(ENOcENOcVmax*(1-PEPc/(ENOcENOcKeq*PGA2c))*PGA2c)/(cytosol*ENOcENOcKmPGA2*(1.+PEPc/ENOcENOcKmPEP+PGA2c/ENOcENOcKmPGA2))
G3PDHg {22.2558}DHAPg + {22.2558}NADHg = {22.2558}Gly3Pg + {22.2558}NADg

(G3PDHgG3PDHgVmax*DHAPg*NADHg*(1.-(Gly3Pg*NADg)/(G3PDHgG3PDHgKeq*DHAPg*NADHg)))/(cytosol*G3PDHgG3PDHgKmDHAP*G3PDHgG3PDHgKmNADH*(1.+DHAPg/G3PDHgG3PDHgKmDHAP+Gly3Pg/G3PDHgG3PDHgKmGly3P)*(1.+NADHg/G3PDHgG3PDHgKmNADH+NADg/G3PDHgG3PDHgKmNAD))
GA3Ptg {22.2558}GA3Pg = GA3Pc

(GA3PtgGA3Ptgk*(-GA3Pc+GA3Pg))/cytosol
GAPDHg Pig + {22.2558}GA3Pg + {22.2558}NADg = {22.2558}BPGA13g + {22.2558}NADHg

(GAPDHgGAPDHgVmax*GA3Pg*NADg*(1.-(NADHg*BPGA13g)/(GAPDHgGAPDHgKeq*GA3Pg*NADg)))/(cytosol*GAPDHgGAPDHgKmGA3P*GAPDHgGAPDHgKmNAD*(1.+NADHg/GAPDHgGAPDHgKmNADH+NADg/GAPDHgGAPDHgKmNAD)*(1.+GA3Pg/GAPDHgGAPDHgKmGA3P+BPGA13g/GAPDHgGAPDHgKmBPGA13))
GKg {22.2558}ADPg + {22.2558}Gly3Pg = {22.2558}ATPg + {22.2558}Glyg

(GKgGKgVmax*ADPg*Gly3Pg*(1.-(ATPg*Glyg)/(GKgGKgKeq*ADPg*Gly3Pg)))/(cytosol*GKgGKgKmADP*GKgGKgKmGly3P*(1.+ADPg/GKgGKgKmADP+ATPg/GKgGKgKmATP)*(1.+Gly3Pg/GKgGKgKmGly3P+Glyg/GKgGKgKmGly))
GPOc Gly3Pc = DHAPc

(GPOcGPOcVmax*Gly3Pc)/(cytosol*GPOcGPOcKmGly3P*(1.+((1.+SHAM/GPOcGPOcKiSHAM)*Gly3Pc)/GPOcGPOcKmGly3P))
GlcTc Glce = Glcc

(GlcTcGlcTcVmax*(Glce-Glcc))/(cytosol*(GlcTcGlcTcKmGlc+Glce+Glcc+(GlcTcGlcTcalpha*Glce*Glcc)/GlcTcGlcTcKmGlc))
GlcTg Glcc = {22.2558}Glcg

(GlcTgGlcTgk*Glcc-GlcTgGlcTgk*Glcg)/cytosol
Gly3Ptg {22.2558}Gly3Pg = Gly3Pc

(Gly3PtgGly3Ptgk*(-Gly3Pc+Gly3Pg))/cytosol
GlyTc Glyc = Glye

(GlyTcGlyTck*(-Glye+Glyc)+(GlyTcGlyTcVrmax*GlyTcGlyTcy*(-Glye+Glyc))/(GlyTcGlyTcKmGlye*GlyTcGlyTcy+GlyTcGlyTcy*Glye+Glyc+(GlyTcGlyTcx*(1.-GlyTcGlyTcx+GlyTcGlyTcy)*Glye*Glyc)/(GlyTcGlyTcKmGlye*GlyTcGlyTcy)))/cytosol
Glytg {22.2558}Glyg = Glyc

(GlytgGlytgk*(-Glyc+Glyg))/cytosol
HXKg {22.2558}ATPg + {22.2558}Glcg = {22.2558}ADPg + {22.2558}Glc6Pg

(HXKgHXKgVmax*ATPg*(1.-(ADPg*Glc6Pg)/(HXKgHXKgKeq*ATPg*Glcg))*Glcg)/(cytosol*HXKgHXKgKmATP*HXKgHXKgKmGlc*(1.+ADPg/HXKgHXKgKmADP+ATPg/HXKgHXKgKmATP)*(1.+Glc6Pg/HXKgHXKgKmGlc6P+Glcg/HXKgHXKgKmGlc))
PFKg {22.2558}ATPg + {22.2558}Fru6Pg = {22.2558}ADPg + {22.2558}Fru16BPg

(PFKgPFKgKi1*PFKgPFKgVmax*ATPg*(1.-(ADPg*Fru16BPg)/(PFKgPFKgKeq*ATPg*Fru6Pg))*Fru6Pg)/(cytosol*PFKgPFKgKmATP*PFKgPFKgKmFru6P*(PFKgPFKgKi1+Fru16BPg)*(PFKgPFKgKsATP/PFKgPFKgKmATP+ADPg/PFKgPFKgKmADP+ATPg/PFKgPFKgKmATP+(ADPg*Fru16BPg)/(PFKgPFKgKi2*PFKgPFKgKmADP)+Fru6Pg/PFKgPFKgKmFru6P+(ATPg*Fru6Pg)/(PFKgPFKgKmATP*PFKgPFKgKmFru6P)))
PGA3Tg {22.2558}PGA3g = PGA3c

(-(PGA3TgPGA3Tgk*PGA3c)+PGA3TgPGA3Tgk*PGA3g)/cytosol
PGAMc PGA3c = PGA2c

(PGAMcPGAMcVmax*(1-PGA2c/(PGAMcPGAMcKeq*PGA3c))*PGA3c)/(cytosol*PGAMcPGAMcKmPGA3*(1.+PGA2c/PGAMcPGAMcKmPGA2+PGA3c/PGAMcPGAMcKmPGA3))
PGIg {22.2558}Glc6Pg = {22.2558}Fru6Pg

(PGIgPGIgVmax*(1-Fru6Pg/(PGIgPGIgKeq*Glc6Pg))*Glc6Pg)/(cytosol*PGIgPGIgKmGlc6P*(1.+Fru6Pg/PGIgPGIgKmFru6P+Glc6Pg/PGIgPGIgKmGlc6P))
PGKg {22.2558}BPGA13g + {22.2558}ADPg = {22.2558}PGA3g + {22.2558}ATPg

(PGKgPGKgVmax*ADPg*BPGA13g*(1.-(ATPg*PGA3g)/(PGKgPGKgKeq*ADPg*BPGA13g)))/(cytosol*PGKgPGKgKmADP*PGKgPGKgKmBPGA13*(1.+ADPg/PGKgPGKgKmADP+ATPg/PGKgPGKgKmATP)*(1.+BPGA13g/PGKgPGKgKmBPGA13+PGA3g/PGKgPGKgKmPGA3))
PYKc ADPc + PEPc = ATPc + Pyrc

(PYKcPYKcVmax*ADPc*(PEPc/(PYKcPYKcKmPEP*(1.+ADPc/PYKcPYKcKiADP+ATPc/PYKcPYKcKiATP)))^PYKcPYKcn*(1.-(ATPc*Pyrc)/(PYKcPYKcKeq*ADPc*PEPc)))/(cytosol*PYKcPYKcKmADP*(1.+ADPc/PYKcPYKcKmADP+ATPc/PYKcPYKcKmATP)*(1.+(PEPc/(PYKcPYKcKmPEP*(1.+ADPc/PYKcPYKcKiADP+ATPc/PYKcPYKcKiATP)))^PYKcPYKcn+Pyrc/PYKcPYKcKmPyr))
PyrTc Pyrc = Pyre

(PyrTcPyrTcVmax*Pyrc)/(cytosol*PyrTcPyrTcKmPyr*(1.+Pyrc/PyrTcPyrTcKmPyr))
TPIg {22.2558}DHAPg = {22.2558}GA3Pg

(TPIgTPIgVmax*DHAPg*(1-GA3Pg/(TPIgTPIgKeq*DHAPg)))/(cytosol*TPIgTPIgKmDHAP*(1.+DHAPg/TPIgTPIgKmDHAP+GA3Pg/TPIgTPIgKmGA3P))

Global parameters

Id Value
AKcAKck1 442.0
AKcAKck2 1000.0
AKgAKgk1 442.0
AKgAKgk2 1000.0
ALDgALDgKeq 0.084
ALDgALDgKiADP 1.51
ALDgALDgKiAMP 3.65
ALDgALDgKiATP 0.68
ALDgALDgKiGA3P 0.098
ALDgALDgKmDHAP 0.015
ALDgALDgKmFru16BP 0.009
ALDgALDgKmGA3P 0.067
ALDgALDgVmax 560.0
ATPucATPuck 50.0
DHAPtgDHAPtgk 1000.0
ENOcENOcKeq 4.12
ENOcENOcKmPEP 0.24
ENOcENOcKmPGA2 0.054
ENOcENOcVmax 598.0
EXTERNAL 0.0
G3PDHgG3PDHgKeq 17085.0
G3PDHgG3PDHgKmDHAP 0.1
G3PDHgG3PDHgKmGly3P 2.0
G3PDHgG3PDHgKmNAD 0.4
G3PDHgG3PDHgKmNADH 0.01
G3PDHgG3PDHgVmax 465.0
GA3PtgGA3Ptgk 1000.0
GAPDHgGAPDHgKeq 0.066
GAPDHgGAPDHgKmBPGA13 0.1
GAPDHgGAPDHgKmGA3P 0.15
GAPDHgGAPDHgKmNAD 0.45
GAPDHgGAPDHgKmNADH 0.02
GAPDHgGAPDHgVmax 720.9
GKgGKgKeq 0.000837
GKgGKgKmADP 0.56
GKgGKgKmATP 0.24
GKgGKgKmGly 0.44
GKgGKgKmGly3P 3.83
GKgGKgVmax 200.0
GPOcGPOcKiSHAM 0.021
GPOcGPOcKmGly3P 1.7
GPOcGPOcVmax 368.0
GlcTcGlcTcKmGlc 1.1
GlcTcGlcTcVmax 111.7
GlcTcGlcTcalpha 0.75
GlcTgGlcTgk 250000.0
Gly3PtgGly3Ptgk 1000.0
GlyTcGlyTcKmGlye 0.17
GlyTcGlyTcVrmax 85.0
GlyTcGlyTck 8.5
GlyTcGlyTcx 1.0
GlyTcGlyTcy 1.0
GlytgGlytgk 1000.0
HXKgHXKgKeq 759.0
HXKgHXKgKmADP 0.126
HXKgHXKgKmATP 0.116
HXKgHXKgKmGlc 0.1
HXKgHXKgKmGlc6P 12.0
HXKgHXKgVmax 1929.0
O2c 1.0
PFKgPFKgKeq 1035.0
PFKgPFKgKi1 15.8
PFKgPFKgKi2 10.7
PFKgPFKgKmADP 1.0
PFKgPFKgKmATP 0.0648
PFKgPFKgKmFru6P 0.999
PFKgPFKgKsATP 0.0393
PFKgPFKgVmax 1708.0
PGA3TgPGA3Tgk 250.0
PGAMcPGAMcKeq 0.17
PGAMcPGAMcKmPGA2 0.16
PGAMcPGAMcKmPGA3 0.15
PGAMcPGAMcVmax 225.0
PGIgPGIgKeq 0.46
PGIgPGIgKmFru6P 0.12
PGIgPGIgKmGlc6P 0.4
PGIgPGIgVmax 1305.0
PGKgPGKgKeq 3376.0
PGKgPGKgKmADP 0.1
PGKgPGKgKmATP 0.29
PGKgPGKgKmBPGA13 0.003
PGKgPGKgKmPGA3 1.62
PGKgPGKgVmax 2862.0
PYKcPYKcKeq 10800.0
PYKcPYKcKiADP 0.64
PYKcPYKcKiATP 0.57
PYKcPYKcKmADP 0.114
PYKcPYKcKmATP 15.0
PYKcPYKcKmPEP 0.34
PYKcPYKcKmPyr 50.0
PYKcPYKcVmax 1020.0
PYKcPYKcn 2.5
PyrTcPyrTcKmPyr 1.96
PyrTcPyrTcVmax 230.0
SHAM 0.0
TPIgTPIgKeq 0.046
TPIgTPIgKmDHAP 1.2
TPIgTPIgKmGA3P 0.25
TPIgTPIgVmax 999.3
cytosol 5.4549
default 1.0
glycosome 0.2451

Local parameters

Id Value Reaction

Assignment rules

Rate rules

Algebraic rules

massactionrev(k1, S, k2, P) = -(k2*P) + k1*S
v1sub1prod(Vfmax, Keq, S, Ks, P, Kp) = ((1 - P/(Keq*S))*S*Vfmax)/(Ks*(1. + P/Kp + S/Ks))
vAK(ADP, AMP, ATP, k1, k2) = ADP^2*k1 - AMP*ATP*k2
v1sub(Vfmax, S, Ks) = (S*Vfmax)/(Ks*(1. + S/Ks))
v2sub2prod(Vfmax, Keq, S1, Ks1, S2, Ks2, P1, Kp1, P2, Kp2) = (S1*(1. - (P1*P2)/(Keq*S1*S2))*S2*Vfmax)/(Ks1*Ks2*(1. + P1/Kp1 + S1/Ks1)*(1. + P2/Kp2 + S2/Ks2))
Trigger Assignments